Organism: Homo sapiens

Regulation collected from pathway and interaction resources:
JAK2 (Tyrosine-protein kinase JAK2) acts on [this gene product] [Cui2007, HPRD, InnateDB, PhosphoPoint, SPIKE, Wang; PMID 11679576, 16713569]
MAP3K1 (Mitogen-activated protein kinase kinase kinase 1) acts on [this gene product] [PhosphoPoint, SPIKE; PMID 14743216, 17145710]
MAP3K3 (Mitogen-activated protein kinase kinase kinase 3) acts on [this gene product] [PhosphoPoint, SPIKE; PMID 14743216, 17145710]
MET (Hepatocyte growth factor receptor) acts on [this gene product] [HPRD, IntAct, PhosphoPoint; PMID 15546961, 21242965]
STUB1 (E3 ubiquitin-protein ligase CHIP) acts on [this gene product] [BioGRID, Cellinker; PMID 30443176, 21710689]
ATM (Serine-protein kinase ATM) acts on [this gene product] [SPIKE; PMID 17525332]
MYC (Myc proto-oncogene protein) activates [this gene product] [SPIKE; PMID 17093053]
NTRK1 (High affinity nerve growth factor receptor) activates [this gene product] [HPRD, PhosphoPoint, Wang; PMID 15753086]
Signalling regulators without a cited paper, each activates [this gene product]: IFNGR1 [Cui2007, Wang]; NGF [Wang]
FOXP3 (Forkhead box protein P3) regulates transcription of [this gene product] [HTRIdb; PMID 20554955]
YY1 (Transcriptional repressor protein YY1) represses transcription of [this gene product] [JASPAR, ORegAnno, DoRothEA confidence A; PMID 22951020]
Binding partners, no direction known: ATXN1 [HPRD, IntAct, SPIKE; PMID 16713569, 32814053]; COIL [HPRD, SPIKE; PMID 16713569]; EGFR [BioGRID, SPIKE; PMID 23698466, 17145710]; FAM131C [HPRD, SPIKE; PMID 16189514, 17145710]; GFI1B [HPRD, SPIKE; PMID 16713569]; HSPA1A [HPRD, SPIKE; PMID 11679576, 14993262, 16713569]; HSPA4 [Cui2007, Wang]; HSPA8 [HPRD, SPIKE; PMID 11679576, 14993262, 16713569]; IFNGR2 [HPRD, SPIKE; PMID 11679576, 16713569]; RAD51 [HPRD, SPIKE; PMID 11005857, 16713569]; RASA1 [HPRD, SPIKE; PMID 11116152, 16713569]; RELA [InnateDB, SPIKE; PMID 15601829, 14743216, 17145710]; RNF34 [HPRD, SPIKE; PMID 12118383, 16713569]; SMAD9 [HPRD, SPIKE; PMID 15231748, 16713569]; USP7 [HPRD, SPIKE; PMID 16713569]; ZBTB22 [HPRD, SPIKE; PMID 16189514, 16713569]

Intercellular roles and location: adhesion, cell adhesion, intracellular, plasma membrane

Target: DNAJA3
Identifier: Q96EY1
Protein name: DnaJ homolog subfamily A member 3, mitochondrial